Calcineurin Inhibitors
Rattus norvegicus, Comparative Toxicogenomics Database, MeSH D065095

Interactions in context:
- Calcineurin Inhibitors inhibits the reaction [[lipopolysaccharide, E. coli O26-B6 co-treated with IGF2R protein] results in increased expression of BAD protein] (PMID 39109785)
- Calcineurin Inhibitors inhibits the reaction [IGF2 protein promotes the reaction [lipopolysaccharide, E. coli O26-B6 results in increased cleavage of CASP3 protein]] (PMID 39109785)
- Calcineurin Inhibitors inhibits the reaction [[lipopolysaccharide, E. coli O26-B6 co-treated with IGF2R protein] results in increased cleavage of CASP3 protein] (PMID 39109785)
- Calcineurin Inhibitors inhibits the reaction [lipopolysaccharide, E. coli O26-B6 promotes the reaction [IGF2 protein results in increased cleavage of CASP3 protein]] (PMID 39109785)
- Calcineurin Inhibitors inhibits the reaction [IGF2R protein promotes the reaction [lipopolysaccharide, E. coli O26-B6 results in increased expression of CYCS protein]] (PMID 39109785)
- Calcineurin Inhibitors inhibits the reaction [lipopolysaccharide, E. coli O26-B6 promotes the reaction [IGF2R protein results in increased expression of CYCS protein]] (PMID 39109785)
- Calcineurin Inhibitors inhibits the reaction [[IGF2R protein co-treated with lipopolysaccharide, E. coli O26-B6] results in increased expression of IL6 protein] (PMID 39109785)
- Calcineurin Inhibitors inhibits the reaction [[IGF2R protein co-treated with lipopolysaccharide, E. coli O26-B6] results in increased expression of NPPA protein] (PMID 39109785)
- Calcineurin Inhibitors inhibits the reaction [[IGF2R protein co-treated with lipopolysaccharide, E. coli O26-B6] results in increased expression of NPPB protein] (PMID 39109785)
- Calcineurin Inhibitors inhibits the reaction [[IGF2R protein co-treated with lipopolysaccharide, E. coli O26-B6] results in increased expression of TNF protein] (PMID 39109785)
- Calcineurin Inhibitors inhibits the reaction [IGF2R protein promotes the reaction [lipopolysaccharide, E. coli O26-B6 results in increased expression of NFATC3 protein]] (PMID 39109785)
- Calcineurin Inhibitors inhibits the reaction [[lipopolysaccharide, E. coli O26-B6 co-treated with IGF2R protein] results in increased expression of MYH7 protein] (PMID 39109785)
- Calcineurin Inhibitors inhibits the reaction [[lipopolysaccharide, E. coli O26-B6 co-treated with IGF2R protein] results in increased expression of PPP3CA protein] (PMID 39109785)
- Calcineurin Inhibitors inhibits the reaction [[lipopolysaccharide, E. coli O26-B6 co-treated with IGF2R protein] results in increased phosphorylation of RELA protein] (PMID 39109785)

Effects on cell and tissue processes:
- Calcineurin Inhibitors inhibits the reaction [IGF2R protein promotes the reaction [lipopolysaccharide, E. coli O26-B6 results in increased apoptotic process]], in Myoblasts, Cardiac, Cell Line, Transformed (PMID 39109785)
- Calcineurin Inhibitors inhibits the reaction [lipopolysaccharide, E. coli O26-B6 promotes the reaction [IGF2R protein results in increased apoptotic process]], in Myoblasts, Cardiac, Cell Line, Transformed (PMID 39109785)
- Calcineurin Inhibitors inhibits the reaction [IGF2R protein promotes the reaction [lipopolysaccharide, E. coli O26-B6 affects regulation of cell size]], in Myoblasts, Cardiac, Cell Line, Transformed (PMID 39109785)
- Calcineurin Inhibitors inhibits the reaction [lipopolysaccharide, E. coli O26-B6 promotes the reaction [IGF2R protein affects regulation of cell size]], in Myoblasts, Cardiac, Cell Line, Transformed (PMID 39109785)
